4-(N-Acetyl-beta-D-glucosaminyl)-beta-D-mannosyl-R
KEGG compound C15544

Properties
* Formula: C14H24NO11R

Reactions
* UDP-N-acetyl-alpha-D-glucosamine + beta-D-Mannosyl-R <=> UDP + 4-(N-Acetyl-beta-D-glucosaminyl)-beta-D-mannosyl-R (R07259, EC 2.4.1.144)

Cross-references
* PubChem: 17396536
* ChEBI: 11936
